beta-glucosidase (GH1) (EC 3.2.1.21): catalytic mechanism

beta-glucosidases are an important group of enzymes that are responsible for cleaving a range of biologically significant compounds. Many show a strict specificity for their substrates although others, like the cyanogenic beta-glucosidase from white clover (CBG) are less stringent, cleaving xylosides and arabinosides as well as glucosides. In general, they hydrolyse terminal, non-reducing beta-D-glucosyl residues with release of beta-D-glucose. Member of the Glycoside Hydrolase Family 1 (GH1). GH1 comprises enzymes with a number of known activities; beta-glucosidase (EC:3.2.1.21); beta-galactosidase (EC:3.2.1.23); 6-phospho-beta-galactosidase (EC:3.2.1.85); 6-phospho-beta-glucosidase (EC:3.2.1.86); lactase-phlorizin hydrolase (EC:3.2.1.62), (EC:3.2.1.108); beta-mannosidase(EC:3.2.1.25); myrosinase (EC:3.2.1.147). However, we consider myrosinase to be a different entry due to the fact that is lacking in one of the catalytic glutamates (the general acid/base) and cleaves a C-S bond, rather than the C-O bond of this entry (i.e. has a different reactive centre)
Reference protein: Cyanogenic beta-glucosidase, LI (P26205) of Trifolium repens (Creeping white clover)
Reaction: water (CHEBI:15377) + beta-cellobiose (CHEBI:36217) => beta-D-glucose (CHEBI:15903) + beta-D-glucose (CHEBI:15903)

Mechanism proposal 1 (rating 3 of 3): In this retaining mechanism, the nucleophile (Glu397) performs a nucleophilic attack at the anomeric carbon, which results in formation of a glucose-enzyme intermediate. In this process, aglucone departure is facilitated by protonation of the glucosidic oxygen by the acid catalyst (Glu183). During the second catalytic step (deglucosylation), a water molecule is activated by the catalytic base (Glu183) to serve as a nucleophile for hydrolysis of the glucosidic bond and release of the glucose.
Step 1. 
References: The crystal structure of a cyanogenic β-glucosidase from white clover, a family 1 glycosyl hydrolase (PMID:8535788); Identification of essential active-site residues in the cyanogenic β-glucosidase (linamarase) from cassava (Manihot esculenta Crantz) by site-directed mutagenesis (PMID:11139381); β-Glucosidases as detonators of plant chemical defense (PMID:18472115); Crystal structure of β-glucosidase A from Bacillus polymyxa: insights into the catalytic activity in family 1 glycosyl hydrolases (PMID:9466926); Structural Insights into Rice BGlu1 β-Glucosidase Oligosaccharide Hydrolysis and Transglycosylation (PMID:18308333); The role in the substrate specificity and catalysis of residues forming the substrate aglycone-binding site of a β-glycosidase (PMID:18422657); β-Glucosidases (PMID:20490603); Molecular Docking Study of Beta-Glucosidase with Cellobiose, Cellotetraose and Cellotetriose (PMID:24143051); In silico ligand binding studies of cyanogenic β-glucosidase, dhurrinase-2 from Sorghum bicolor (PMID:26139075); Functional characterization, homology modeling and docking studies of β-glucosidase responsible for bioactivation of cyanogenic hydroxynitrile glucosides from Leucaena leucocephala (subabul) (PMID:23079707); Crystal Structures of Paenibacillus polymyxa β-Glucosidase B Complexes Reveal the Molecular Basis of Substrate Specificity and Give New Insights into the Catalytic Machinery of Family I Glycosidases (PMID:17585934); doi:10.1046/j.1432-1033.2003.03887.x; The mechanism of substrate (aglycone) specificity in beta -glucosidases is revealed by crystal structures of mutant maize beta -glucosidase-DIMBOA, -DIMBOAGlc, and -dhurrin complexes (PMID:11106394); Mechanism of the family 1 beta-glucosidase from Streptomyces sp: catalytic residues and kinetic studies. (PMID:11352732); The Family 1 β-Glucosidases fromPyrococcus furiosusandAgrobacterium faecalisShare a Common Catalytic Mechanism† (PMID:9860830)

Catalytic residues:
- Asn335 (Asn324 in PDB 1cbg chain A, CATH 3.20.20.80): modifies pKa, steric role
- Glu408 (Glu397 in PDB 1cbg chain A, CATH 3.20.20.80): covalent catalysis
- Glu194 (Glu183 in PDB 1cbg chain A, CATH 3.20.20.80): proton shuttle (general acid/base)
- Arg102 (Arg91 in PDB 1cbg chain A, CATH 3.20.20.80): modifies pKa
- Tyr337 (Tyr326 in PDB 1cbg chain A, CATH 3.20.20.80): modifies pKa
- His148 (His137 in PDB 1cbg chain A, CATH 3.20.20.80): transition state stabiliser
